MNXR138865: 2,3,4,5-Tetrahydropyridine-2-carboxylate transport, peroxisomal

Reaction: L-1-piperideine-6-carboxylate [side 1] = L-1-piperideine-6-carboxylate [side 2]
Mass and charge balanced. Transport between compartments.

The same reaction in each source database:
- BiGG THP2Ctp (2,3,4,5-Tetrahydropyridine-2-carboxylate transport, peroxisomal): 2,3,4,5-Tetrahydropyridine-2-carboxylate [peroxisome] = 2,3,4,5-Tetrahydropyridine-2-carboxylate [cytosol]
- VMH THP2Ctp: 1-piperideine-6-carboxylate [cytosol] => 1-piperideine-6-carboxylate [peroxisome]
